Organism: Homo sapiens
Source: Vesiclepedia, tissue

Members (6):
ACTA1, FLOT1, FN1, L1CAM, PDIA2, TGM2

Category: Glioma cells